A drug

Properties:
- Formula: C18H39NO2
- Exact mass: 301.2981
- Mol weight: 301.51

Efficacy:
- Antineoplastic, Antipsoriatic, Protein kinase C inhibitor

Targets:
- PRKCB
- PRKCD
- PRKCE
- PIK3C3

The drug described above: Safingol (USAN/INN)
KEGG drug D05784

Classification:
- Target-based classification of drugs > Protein kinases > Serine/threonine kinases > AGC group > PRKCB
- Target-based classification of drugs > Protein kinases > Serine/threonine kinases > AGC group > PRKCD
- Target-based classification of drugs > Protein kinases > Serine/threonine kinases > AGC group > PRKCE
- Target-based classification of drugs > Enzymes > Transferases (EC2) > Phosphotransferase > PIK3C3

Cross-references:
- CAS: 15639-50-6
- PubChem: 47207445
- ChEBI: 179060
- LigandBox: D05784
- NIKKAJI: J550.689A
